cleavage and polyadenylation specificity factor subunit 4
KEGG ortholog K14404
Symbol: CPSF4, YTH1

Pathways
* mRNA surveillance pathway (map03015)
* Influenza A (map05164)

Functional classification
* KEGG Orthology (KO) > Brite Hierarchies > Protein families: genetic information processing > Transcription machinery
* KEGG Orthology (KO) > Brite Hierarchies > Protein families: genetic information processing > Messenger RNA biogenesis
* Transcription machinery > Eukaryotic type > RNA polymerase II system > Other transcription-related factors > Transcription termination factor
* Messenger RNA biogenesis > Eukaryotic type > mRNA processing factors > 3' end processing > Cleavage and polyadenylation specificity factor (CPSF) complex

Genes in model organisms
* Homo sapiens (human): CPSF4, CPSF4L
* Mus musculus (house mouse): Cpsf4
* Drosophila melanogaster (fruit fly): Clp
* Caenorhabditis elegans (nematode): cpsf-4
* Saccharomyces cerevisiae (budding yeast): YTH1
* Arabidopsis thaliana (thale cress): CPSF30, NUFIP
* Rattus norvegicus (rat): Cpsf4l2, Cpsf4
* Danio rerio (zebrafish): cpsf4
* Schizosaccharomyces pombe (fission yeast): yth1
* Oryza sativa japonica (Japanese rice): OsC3H45

References
* Kaufmann I et al. Human Fip1 is a subunit of CPSF that binds to U-rich RNA elements and stimulates poly(A) polymerase. EMBO J 23:616-26 (2004) doi:10.1038/sj.emboj.7600070
